Ozone (part 10 of 32)
Mus musculus, Comparative Toxicogenomics Database, MeSH D010126

- [Air Pollutants results in increased abundance of [Ozone co-treated with Soot]] which results in increased expression of ENKUR mRNA (PMID 34911549)
- [Air Pollutants results in increased abundance of [Ozone co-treated with Soot]] which results in increased expression of ENO1 mRNA (PMID 34911549)
- [Air Pollutants results in increased abundance of Ozone] which results in increased expression of ENO1 mRNA (PMID 34911549)
- [Air Pollutants results in increased abundance of [Ozone co-treated with Soot]] which results in decreased expression of ENPEP mRNA (PMID 34911549)
- [Air Pollutants results in increased abundance of [Ozone co-treated with Soot]] which results in increased expression of ENPP1 mRNA (PMID 34911549)
- [Air Pollutants results in increased abundance of Ozone] which results in increased expression of ENPP1 mRNA (PMID 34911549)
- [Air Pollutants results in increased abundance of [Ozone co-treated with Soot]] which results in decreased expression of ENPP2 mRNA (PMID 34911549)
- [Air Pollutants results in increased abundance of Ozone] which results in decreased expression of ENPP2 mRNA (PMID 34911549)
- [Air Pollutants results in increased abundance of Ozone] which results in increased expression of ENPP6 mRNA (PMID 27106289)
- [Air Pollutants results in increased abundance of Ozone] which results in decreased expression of ENTHD1 mRNA (PMID 27106289)
- [Air Pollutants results in increased abundance of [Ozone co-treated with Soot]] which results in increased expression of ENTPD7 mRNA (PMID 34911549)
- [Air Pollutants results in increased abundance of Ozone] which results in decreased expression of ENY2 mRNA (PMID 34911549)
- [Air Pollutants results in increased abundance of [Ozone co-treated with Soot]] which results in decreased expression of EPAS1 mRNA (PMID 34911549)
- [Air Pollutants results in increased abundance of [Ozone co-treated with Soot]] which results in decreased expression of EPB41 mRNA (PMID 34911549)
- [Air Pollutants results in increased abundance of Ozone] which results in decreased expression of EPB41 mRNA (PMID 34911549)
- [Air Pollutants results in increased abundance of [Ozone co-treated with Soot]] which results in decreased expression of EPB41L2 mRNA (PMID 34911549)
- [Air Pollutants results in increased abundance of [Ozone co-treated with Soot]] which results in increased expression of EPB41L5 mRNA (PMID 34911549)
- [Air Pollutants results in increased abundance of Ozone] which results in increased expression of EPB41L5 mRNA (PMID 34911549)
- [Air Pollutants results in increased abundance of [Ozone co-treated with Soot]] which results in decreased expression of EPC1 mRNA (PMID 34911549)
- [Air Pollutants results in increased abundance of Ozone] which results in increased expression of EPHA2 mRNA (PMID 34911549)
- [Air Pollutants results in increased abundance of [Ozone co-treated with Soot]] which results in decreased expression of EPHB4 mRNA (PMID 34911549)
- [Air Pollutants results in increased abundance of [Ozone co-treated with Soot]] which results in decreased expression of EPHX1 mRNA (PMID 34911549)
- [Air Pollutants results in increased abundance of [Ozone co-treated with Soot]] which results in decreased expression of EPM2A mRNA (PMID 34911549)
- [Air Pollutants results in increased abundance of Ozone] which results in decreased expression of EPM2A mRNA (PMID 34911549)
- [Air Pollutants results in increased abundance of [Ozone co-treated with Soot]] which results in decreased expression of EPS8L2 mRNA (PMID 34911549)
- [Air Pollutants results in increased abundance of [Ozone co-treated with Soot]] which results in decreased expression of ERCC2 mRNA (PMID 34911549)
- ERCC6 gene mutant form promotes the reaction [Ozone results in increased expression of TNF protein] (PMID 17095637)
- [Air Pollutants results in increased abundance of [Ozone co-treated with Soot]] which results in increased expression of ERCC6L mRNA (PMID 34911549)
- [Air Pollutants results in increased abundance of Ozone] which results in increased expression of ERCC6L mRNA (PMID 27106289, 34911549)
- [Air Pollutants results in increased abundance of [Ozone co-treated with Soot]] which results in increased expression of EREG mRNA (PMID 34911549)
- [Air Pollutants results in increased abundance of Ozone] which results in increased expression of EREG mRNA (PMID 27106289)
- [NOTCH3 gene mutant form affects the susceptibility to Ozone] which results in increased expression of EREG mRNA (PMID 25658374)
- [NOTCH4 gene mutant form affects the susceptibility to Ozone] which affects the expression of EREG mRNA (PMID 25658374)
- [Air Pollutants results in increased abundance of [Ozone co-treated with Soot]] which results in increased expression of ERFE mRNA (PMID 34911549)
- [Air Pollutants results in increased abundance of Ozone] which results in increased expression of ERFE mRNA (PMID 34911549)
- [Air Pollutants results in increased abundance of Ozone] which results in decreased expression of ERG mRNA (PMID 27106289)
- [Air Pollutants results in increased abundance of [Ozone co-treated with Soot]] which results in increased expression of ERG28 mRNA (PMID 34911549)
- [Air Pollutants results in increased abundance of [Ozone co-treated with Soot]] which results in increased expression of ERH mRNA (PMID 34911549)
- [Air Pollutants results in increased abundance of Ozone] which results in increased expression of ERH mRNA (PMID 34911549)
- [Air Pollutants results in increased abundance of [Ozone co-treated with Soot]] which results in increased expression of ERI2 mRNA (PMID 34911549)
- [Air Pollutants results in increased abundance of Ozone] which results in increased expression of ERI2 mRNA (PMID 34911549)
- [Air Pollutants results in increased abundance of [Ozone co-treated with Soot]] which results in increased expression of ERICH2 mRNA (PMID 34911549)
- [Air Pollutants results in increased abundance of [Ozone co-treated with Soot]] which results in decreased expression of ERICH3 mRNA (PMID 34911549)
- [Air Pollutants results in increased abundance of Ozone] which results in decreased expression of ERLEC1 mRNA (PMID 27106289)
- [Air Pollutants results in increased abundance of [Ozone co-treated with Soot]] which results in increased expression of ERLN mRNA (PMID 34911549)
- [Air Pollutants results in increased abundance of [Ozone co-treated with Soot]] which results in decreased expression of ERRFI1 mRNA (PMID 34911549)
- [Air Pollutants results in increased abundance of Ozone] which results in decreased expression of ERRFI1 mRNA (PMID 34911549)
- TTPA protein affects the reaction [Ozone results in increased expression of ERRFI1 mRNA] (PMID 19555225)
- [Air Pollutants results in increased abundance of [Ozone co-treated with Soot]] which results in decreased expression of ESAM mRNA (PMID 34911549)
- [Air Pollutants results in increased abundance of [Ozone co-treated with Soot]] which results in increased expression of ESCO2 mRNA (PMID 34911549)
- [Air Pollutants results in increased abundance of Ozone] which results in increased expression of ESCO2 mRNA (PMID 27106289, 34911549)
- [NOTCH3 gene mutant form affects the susceptibility to Ozone] which results in increased expression of ESCO2 mRNA (PMID 25658374)
- [Air Pollutants results in increased abundance of [Ozone co-treated with Soot]] which results in increased expression of ESD mRNA (PMID 34911549)
- [Air Pollutants results in increased abundance of Ozone] which results in increased expression of ESD mRNA (PMID 34911549)
- [Air Pollutants results in increased abundance of [Ozone co-treated with Soot]] which results in decreased expression of ESM1 mRNA (PMID 34911549)
- [Air Pollutants results in increased abundance of Ozone] which results in decreased expression of ESM1 mRNA (PMID 27106289)
- [Air Pollutants results in increased abundance of Ozone] which results in increased expression of ESPL1 mRNA (PMID 27106289)
- [Air Pollutants results in increased abundance of [Ozone co-treated with Soot]] which results in decreased expression of ESR1 mRNA (PMID 34911549)
- [[Ozone results in increased oxidation of Particulate Matter] which results in increased chemical synthesis of Aerosols] which results in decreased expression of ESR1 mRNA (PMID 25361045)
- [[Ozone results in increased oxidation of Vehicle Emissions] which results in increased chemical synthesis of Aerosols] which results in decreased expression of ESR1 mRNA (PMID 25361045)
- [Air Pollutants results in increased abundance of Ozone] which results in decreased expression of ESR2 mRNA (PMID 27106289)
- [Air Pollutants results in increased abundance of [Ozone co-treated with Soot]] which results in increased expression of ESRP1 mRNA (PMID 34911549)
- [Air Pollutants results in increased abundance of Ozone] which results in increased expression of ESRP1 mRNA (PMID 34911549)
- [Air Pollutants results in increased abundance of Ozone] which results in increased expression of ESRP2 mRNA (PMID 34911549)
- [Air Pollutants results in increased abundance of Ozone] which results in decreased expression of ESYT3 mRNA (PMID 27106289)
- [Air Pollutants results in increased abundance of Ozone] which results in decreased expression of ETL4 mRNA (PMID 27106289)
- [Air Pollutants results in increased abundance of [Ozone co-treated with Soot]] which results in decreased expression of ETS1 mRNA (PMID 34911549)
- [Air Pollutants results in increased abundance of [Ozone co-treated with Soot]] which results in decreased expression of ETS2 mRNA (PMID 34911549)
- [Air Pollutants results in increased abundance of [Ozone co-treated with Soot]] which results in increased expression of ETV4 mRNA (PMID 34911549)
- [Air Pollutants results in increased abundance of Ozone] which results in increased expression of ETV4 mRNA (PMID 34911549)
- [Air Pollutants results in increased abundance of [Ozone co-treated with Soot]] which results in increased expression of EVA1A mRNA (PMID 34911549)
- [Air Pollutants results in increased abundance of Ozone] which results in increased expression of EVA1A mRNA (PMID 34911549)
- [Air Pollutants results in increased abundance of Ozone] which results in decreased expression of EVA1B mRNA (PMID 34911549)
- [Air Pollutants results in increased abundance of [Ozone co-treated with Soot]] which results in decreased expression of EVI2 mRNA (PMID 34911549)
- [Air Pollutants results in increased abundance of Ozone] which results in decreased expression of EVI2 mRNA (PMID 34911549)
- [Air Pollutants results in increased abundance of [Ozone co-treated with Soot]] which results in decreased expression of EVL mRNA (PMID 34911549)
- [Air Pollutants results in increased abundance of [Ozone co-treated with Soot]] which results in increased expression of EXO1 mRNA (PMID 34911549)
- [Air Pollutants results in increased abundance of Ozone] which results in increased expression of EXO1 mRNA (PMID 27106289, 34911549)
- [Air Pollutants results in increased abundance of Ozone] which results in decreased expression of EXOC3L4 mRNA (PMID 34911549)
- [Air Pollutants results in increased abundance of Ozone] which results in increased expression of EXOC6B mRNA (PMID 27106289)
- [Air Pollutants results in increased abundance of [Ozone co-treated with Soot]] which results in increased expression of EXOSC2 mRNA (PMID 34911549)
- [Air Pollutants results in increased abundance of [Ozone co-treated with Soot]] which results in decreased expression of EXTL3 mRNA (PMID 34911549)
- [Air Pollutants results in increased abundance of [Ozone co-treated with Soot]] which results in decreased expression of EZH1 mRNA (PMID 34911549)
- [Air Pollutants results in increased abundance of [Ozone co-treated with Soot]] which results in increased expression of EZH2 mRNA (PMID 34911549)
- [Air Pollutants results in increased abundance of Ozone] which results in increased expression of EZH2 mRNA (PMID 34911549)
- [Air Pollutants results in increased abundance of [Ozone co-treated with Soot]] which results in increased expression of F10 mRNA (PMID 34911549)
- [Air Pollutants results in increased abundance of Ozone] which results in increased expression of F10 mRNA (PMID 34911549)
- [Air Pollutants results in increased abundance of [Ozone co-treated with Soot]] which results in decreased expression of F13A1 mRNA (PMID 34911549)
- [Air Pollutants results in increased abundance of [Ozone co-treated with Soot]] which results in decreased expression of F2R mRNA (PMID 34911549)
- [Air Pollutants results in increased abundance of [Ozone co-treated with Soot]] which results in increased expression of F3 mRNA (PMID 34911549)
- [Air Pollutants results in increased abundance of Ozone] which results in increased expression of F3 mRNA (PMID 34911549)
- [Air Pollutants results in increased abundance of [Ozone co-treated with Soot]] which results in increased expression of F7 mRNA (PMID 34911549)
- [Air Pollutants results in increased abundance of Ozone] which results in increased expression of F7 mRNA (PMID 34911549)
- TTPA protein affects the reaction [Ozone results in increased expression of F7 mRNA] (PMID 19555225)
- [Air Pollutants results in increased abundance of [Ozone co-treated with Soot]] which results in decreased expression of FABP1 mRNA (PMID 34911549)
- [Air Pollutants results in increased abundance of Ozone] which results in decreased expression of FABP1 mRNA (PMID 34911549)
- [Air Pollutants results in increased abundance of [Ozone co-treated with Soot]] which results in decreased expression of FABP12 mRNA (PMID 34911549)
- [Air Pollutants results in increased abundance of Ozone] which results in decreased expression of FABP3 mRNA (PMID 34911549)
- [Air Pollutants results in increased abundance of [Ozone co-treated with Soot]] which results in decreased expression of FABP4 mRNA (PMID 34911549)
- [Air Pollutants results in increased abundance of [Ozone co-treated with Soot]] which results in decreased expression of FABP5 mRNA (PMID 34911549)
- [Air Pollutants results in increased abundance of Ozone] which results in decreased expression of FAIM2 mRNA (PMID 34911549)
- [Air Pollutants results in increased abundance of [Ozone co-treated with Soot]] which results in decreased expression of FAM107A mRNA (PMID 34911549)
- [Air Pollutants results in increased abundance of Ozone] which affects the expression of FAM107A mRNA (PMID 34911549)
- [Air Pollutants results in increased abundance of [Ozone co-treated with Soot]] which results in increased expression of FAM110D mRNA (PMID 34911549)
- [Air Pollutants results in increased abundance of [Ozone co-treated with Soot]] which results in increased expression of FAM111A mRNA (PMID 34911549)
- [Air Pollutants results in increased abundance of Ozone] which results in increased expression of FAM111A mRNA (PMID 34911549)
- [Air Pollutants results in increased abundance of [Ozone co-treated with Soot]] which results in decreased expression of FAM117B mRNA (PMID 34911549)
- [Air Pollutants results in increased abundance of [Ozone co-treated with Soot]] which results in decreased expression of FAM124A mRNA (PMID 34911549)
- [Air Pollutants results in increased abundance of Ozone] which results in decreased expression of FAM124A mRNA (PMID 34911549)
- [Air Pollutants results in increased abundance of [Ozone co-treated with Soot]] which results in decreased expression of FAM124B mRNA (PMID 34911549)
- [Air Pollutants results in increased abundance of Ozone] which results in decreased expression of FAM124B mRNA (PMID 34911549)
- [Air Pollutants results in increased abundance of [Ozone co-treated with Soot]] which results in decreased expression of FAM13C mRNA (PMID 34911549)
- [Air Pollutants results in increased abundance of Ozone] which results in increased expression of FAM150A mRNA (PMID 27106289)
- [Air Pollutants results in increased abundance of [Ozone co-treated with Soot]] which results in increased expression of FAM161A mRNA (PMID 34911549)
- [Air Pollutants results in increased abundance of [Ozone co-treated with Soot]] which results in decreased expression of FAM162B mRNA (PMID 34911549)
- [Air Pollutants results in increased abundance of Ozone] which results in decreased expression of FAM162B mRNA (PMID 27106289)
- [Air Pollutants results in increased abundance of Ozone] which results in increased expression of FAM167A mRNA (PMID 34911549)
- [Air Pollutants results in increased abundance of Ozone] which results in increased expression of FAM170A mRNA (PMID 27106289)
- [Air Pollutants results in increased abundance of Ozone] which results in decreased expression of FAM171A2 mRNA (PMID 34911549)
- [Air Pollutants results in increased abundance of Ozone] which results in decreased expression of FAM171B mRNA (PMID 27106289)
- [Air Pollutants results in increased abundance of Ozone] which results in decreased expression of FAM181B mRNA (PMID 27106289, 34911549)
- [Air Pollutants results in increased abundance of Ozone] which results in decreased expression of FAM186B mRNA (PMID 27106289)
- [Air Pollutants results in increased abundance of [Ozone co-treated with Soot]] which results in decreased expression of FAM193B mRNA (PMID 34911549)
- [Air Pollutants results in increased abundance of [Ozone co-treated with Soot]] which results in increased expression of FAM216A mRNA (PMID 34911549)
- [Air Pollutants results in increased abundance of Ozone] which results in increased expression of FAM216A mRNA (PMID 34911549)
- [Air Pollutants results in increased abundance of [Ozone co-treated with Soot]] which results in decreased expression of FAM216B mRNA (PMID 34911549)
- [Air Pollutants results in increased abundance of [Ozone co-treated with Soot]] which results in decreased expression of FAM219A mRNA (PMID 34911549)
- [Air Pollutants results in increased abundance of [Ozone co-treated with Soot]] which results in decreased expression of FAM220A mRNA (PMID 34911549)
- [Air Pollutants results in increased abundance of Ozone] which results in decreased expression of FAM220A mRNA (PMID 34911549)
- [Air Pollutants results in increased abundance of [Ozone co-treated with Soot]] which results in increased expression of FAM221B mRNA (PMID 34911549)
- [Air Pollutants results in increased abundance of [Ozone co-treated with Soot]] which results in increased expression of FAM229B mRNA (PMID 34911549)
- [Air Pollutants results in increased abundance of [Ozone co-treated with Soot]] which results in increased expression of FAM25C mRNA (PMID 34911549)
- [Air Pollutants results in increased abundance of Ozone] which results in increased expression of FAM25C mRNA (PMID 34911549)
- [Air Pollutants results in increased abundance of Ozone] which results in increased expression of FAM3B mRNA (PMID 27106289)
- [Air Pollutants results in increased abundance of [Ozone co-treated with Soot]] which results in increased expression of FAM3D mRNA (PMID 34911549)
- [Air Pollutants results in increased abundance of [Ozone co-treated with Soot]] which results in decreased expression of FAM43A mRNA (PMID 34911549)
- [Air Pollutants results in increased abundance of Ozone] which results in decreased expression of FAM43A mRNA (PMID 34911549)
- [Air Pollutants results in increased abundance of Ozone] which results in increased expression of FAM64A mRNA (PMID 27106289)
- [Air Pollutants results in increased abundance of [Ozone co-treated with Soot]] which results in decreased expression of FAM78A mRNA (PMID 34911549)
- [Air Pollutants results in increased abundance of [Ozone co-treated with Soot]] which results in increased expression of FAM83A mRNA (PMID 34911549)
- [Air Pollutants results in increased abundance of Ozone] which results in decreased expression of FAM83A mRNA (PMID 27106289)
- [Air Pollutants results in increased abundance of Ozone] which results in increased expression of FAM83A mRNA (PMID 34911549)
- [Air Pollutants results in increased abundance of [Ozone co-treated with Soot]] which results in increased expression of FAM83D mRNA (PMID 34911549)
- [Air Pollutants results in increased abundance of Ozone] which results in increased expression of FAM83D mRNA (PMID 27106289, 34911549)
- [Air Pollutants results in increased abundance of [Ozone co-treated with Soot]] which results in increased expression of FAM83G mRNA (PMID 34911549)
- [Air Pollutants results in increased abundance of Ozone] which results in increased expression of FAM83G mRNA (PMID 34911549)
- [Air Pollutants results in increased abundance of [Ozone co-treated with Soot]] which results in increased expression of FAM98B mRNA (PMID 34911549)
- [Air Pollutants results in increased abundance of [Ozone co-treated with Soot]] which results in decreased expression of FANCC mRNA (PMID 34911549)
- [Air Pollutants results in increased abundance of [Ozone co-treated with Soot]] which results in increased expression of FANCD2 mRNA (PMID 34911549)
- [Air Pollutants results in increased abundance of Ozone] which results in increased expression of FANCD2 mRNA (PMID 34911549)
- [Air Pollutants results in increased abundance of [Ozone co-treated with Soot]] which results in increased expression of FANCI mRNA (PMID 34911549)
- [Air Pollutants results in increased abundance of Ozone] which results in increased expression of FANCI mRNA (PMID 34911549)
- [Air Pollutants results in increased abundance of Ozone] which results in decreased expression of FAS mRNA (PMID 34911549)
- [Air Pollutants results in increased abundance of Ozone] which results in decreased expression of FASN mRNA (PMID 34911549)
- [Air Pollutants results in increased abundance of [Ozone co-treated with Soot]] which results in decreased expression of FAT4 mRNA (PMID 34911549)
- [Air Pollutants results in increased abundance of Ozone] which results in decreased expression of FAT4 mRNA (PMID 27106289)
- [Air Pollutants results in increased abundance of [Ozone co-treated with Soot]] which results in decreased expression of FBLN1 mRNA (PMID 34911549)
- [Air Pollutants results in increased abundance of Ozone] which results in decreased expression of FBLN1 mRNA (PMID 34911549)
- [Air Pollutants results in increased abundance of [Ozone co-treated with Soot]] which results in increased expression of FBP2 mRNA (PMID 34911549)
- [Air Pollutants results in increased abundance of [Ozone co-treated with Soot]] which results in decreased expression of FBXL12 mRNA (PMID 34911549)
- [Air Pollutants results in increased abundance of Ozone] which results in decreased expression of FBXL12 mRNA (PMID 34911549)
- [Air Pollutants results in increased abundance of Ozone] which results in decreased expression of FBXL21 mRNA (PMID 27106289)
- [Air Pollutants results in increased abundance of [Ozone co-treated with Soot]] which results in decreased expression of FBXL7 mRNA (PMID 34911549)
- [NOTCH3 gene mutant form affects the susceptibility to Ozone] which results in increased expression of FBXO15 mRNA (PMID 25658374)
- [Air Pollutants results in increased abundance of [Ozone co-treated with Soot]] which results in increased expression of FBXO2 mRNA (PMID 34911549)
- [Air Pollutants results in increased abundance of Ozone] which results in increased expression of FBXO2 mRNA (PMID 34911549)
- [Air Pollutants results in increased abundance of [Ozone co-treated with Soot]] which results in decreased expression of FBXO30 mRNA (PMID 34911549)
- [Air Pollutants results in increased abundance of [Ozone co-treated with Soot]] which results in decreased expression of FBXO31 mRNA (PMID 34911549)
- [Air Pollutants results in increased abundance of Ozone] which results in decreased expression of FBXO32 mRNA (PMID 27106289)
- [Air Pollutants results in increased abundance of [Ozone co-treated with Soot]] which results in increased expression of FBXO36 mRNA (PMID 34911549)
- [Air Pollutants results in increased abundance of [Ozone co-treated with Soot]] which results in increased expression of FBXO43 mRNA (PMID 34911549)
- [Air Pollutants results in increased abundance of Ozone] which results in increased expression of FBXO43 mRNA (PMID 34911549)
- [Air Pollutants results in increased abundance of [Ozone co-treated with Soot]] which results in increased expression of FBXO5 mRNA (PMID 34911549)
- [Air Pollutants results in increased abundance of Ozone] which results in increased expression of FBXO5 mRNA (PMID 27106289, 34911549)
- [Air Pollutants results in increased abundance of [Ozone co-treated with Soot]] which results in increased expression of FCAMR mRNA (PMID 34911549)
- [Air Pollutants results in increased abundance of [Ozone co-treated with Soot]] which results in increased expression of FCER1G mRNA (PMID 34911549)
- [Air Pollutants results in increased abundance of [Ozone co-treated with Soot]] which results in decreased expression of FCER2A mRNA (PMID 34911549)
- [Air Pollutants results in increased abundance of Ozone] which results in decreased expression of FCER2A mRNA (PMID 34911549)
- [Air Pollutants results in increased abundance of [Ozone co-treated with Soot]] which results in increased expression of FCGR1 mRNA (PMID 34911549)
- [Air Pollutants results in increased abundance of Ozone] which results in increased expression of FCGR1 mRNA (PMID 34911549)
- [Air Pollutants results in increased abundance of [Ozone co-treated with Soot]] which affects the expression of FCGR2B mRNA (PMID 34911549)
- [Air Pollutants results in increased abundance of Ozone] which results in increased expression of FCGR2B mRNA (PMID 34911549)
- [Air Pollutants results in increased abundance of [Ozone co-treated with Soot]] which results in increased expression of FCGR3 mRNA (PMID 34911549)
- [Air Pollutants results in increased abundance of Ozone] which results in increased expression of FCGR3 mRNA (PMID 34911549)
- [Air Pollutants results in increased abundance of [Ozone co-treated with Soot]] which results in increased expression of FCGR4 mRNA (PMID 34911549)
- [Air Pollutants results in increased abundance of [Ozone co-treated with Soot]] which results in decreased expression of FCGRT mRNA (PMID 34911549)
- [Air Pollutants results in increased abundance of Ozone] which results in decreased expression of FCGRT mRNA (PMID 34911549)
- [Air Pollutants results in increased abundance of Ozone] which results in decreased expression of FCHO2 mRNA (PMID 27106289)
- [Air Pollutants results in increased abundance of [Ozone co-treated with Soot]] which results in decreased expression of FCMR mRNA (PMID 34911549)
- [Air Pollutants results in increased abundance of Ozone] which results in decreased expression of FCNA mRNA (PMID 34911549)
- [Air Pollutants results in increased abundance of [Ozone co-treated with Soot]] which results in decreased expression of FCRL1 mRNA (PMID 34911549)
- [Air Pollutants results in increased abundance of [Ozone co-treated with Soot]] which affects the expression of FCRL2 mRNA (PMID 34911549)
- [Air Pollutants results in increased abundance of [Ozone co-treated with Soot]] which results in decreased expression of FCRLA mRNA (PMID 34911549)
- [Air Pollutants results in increased abundance of Ozone] which results in decreased expression of FCRLA mRNA (PMID 34911549)
- [Air Pollutants results in increased abundance of [Ozone co-treated with Soot]] which results in increased expression of FDFT1 mRNA (PMID 34911549)
- [Air Pollutants results in increased abundance of Ozone] which results in increased expression of FDFT1 mRNA (PMID 27106289)
- [Air Pollutants results in increased abundance of [Ozone co-treated with Soot]] which results in increased expression of FDX1 mRNA (PMID 34911549)
- [Air Pollutants results in increased abundance of Ozone] which results in increased expression of FDX1 mRNA (PMID 34911549)
- [Air Pollutants results in increased abundance of [Ozone co-treated with Soot]] which results in decreased expression of FECH mRNA (PMID 34911549)
- pyrazolanthrone promotes the reaction [Ozone results in increased expression of FEM1B mRNA] (PMID 17460151)
- [Air Pollutants results in increased abundance of [Ozone co-treated with Soot]] which results in increased expression of FEN1 mRNA (PMID 34911549)
- [Air Pollutants results in increased abundance of Ozone] which results in increased expression of FEN1 mRNA (PMID 27106289, 34911549)
- [Air Pollutants results in increased abundance of [Ozone co-treated with Soot]] which results in decreased expression of FERMT2 mRNA (PMID 34911549)
- [Air Pollutants results in increased abundance of [Ozone co-treated with Soot]] which results in decreased expression of FERMT3 mRNA (PMID 34911549)
- [Air Pollutants results in increased abundance of [Ozone co-treated with Soot]] which results in increased expression of FETUB mRNA (PMID 34911549)
- [Air Pollutants results in increased abundance of Ozone] which results in increased expression of FETUB mRNA (PMID 34911549)
- [Air Pollutants results in increased abundance of [Ozone co-treated with Soot]] which results in decreased expression of FFAR1 mRNA (PMID 34911549)
- [Air Pollutants results in increased abundance of [Ozone co-treated with Soot]] which results in increased expression of FFAR4 mRNA (PMID 34911549)
- [Air Pollutants results in increased abundance of Ozone] which results in increased expression of FFAR4 mRNA (PMID 34911549)
- [Air Pollutants results in increased abundance of [Ozone co-treated with Soot]] which results in increased expression of FGA mRNA (PMID 34911549)
- [Air Pollutants results in increased abundance of Ozone] which results in increased expression of FGB mRNA (PMID 27106289)
- [Air Pollutants results in increased abundance of [Ozone co-treated with Soot]] which results in increased expression of FGD1 mRNA (PMID 34911549)
- [Air Pollutants results in increased abundance of [Ozone co-treated with Soot]] which results in decreased expression of FGD2 mRNA (PMID 34911549)
- [Air Pollutants results in increased abundance of Ozone] which results in decreased expression of FGD4 mRNA (PMID 27106289)
